Pathway figure: Hsp70–Bim–TOMM20 axis diverts Bim from apoptosis toward Parkin‐mediated mitophagy
Paper: Disarming the Hsp70–Bim Alliance: Small‐Molecule and Peptidic Disruptors of a Chaperone‐Apoptotic Switch in Cancer. Emadeldin M. Kamel, et al. ChemistryOpen. 2026 Apr;15(4). PMC13051815, F1

Caption: Hsp70–Bim–TOMM20 axis diverts Bim from apoptosis toward Parkin‐mediated mitophagy [3]. Under cellular stress, cytosolic Hsp70 binds the BH3‐only protein Bim and shuttles it to the mitochondrial outer membrane, where the complex docks on the import receptor TOMM20. The Hsp70–Bim platform recruits the E3 ubiquitin ligase Parkin (blue), which ubiquitinates TOMM20. Ubiquitylated TOMM20 triggers PINK1/Parkin‐dependent mitophagy, promoting selective removal of damaged mitochondria (green recycling symbol), and thereby suppressing Bax/Bak‐driven apoptosis. This noncanonical pathway explains how tumor cells can tolerate high Bim levels while escaping mitochondrial outer‐membrane permeabilization, adapted with premission [3]. Chemical‐shift perturbations map a hydrophobic triad in Bim (Leu94, Ile97, Phe101) that inserts into a pocket formed by Hsp70 Phe92 and Leu139, while the acidic side chains Glu90 and Asp98 form bidentate hydrogen bonds with the chaperone's Lys71 and Lys732023, Springer
